Reaction: 1,5-Anhydro-D-glucitol-6-phosphate + H(+) + ADP = 1,5-anhydro-D-glucitol + ATP
Mass and charge balanced.
Compounds:
- 1,5-Anhydro-D-glucitol-6-phosphate (MNXM165434; envipathM:32de3cf4-e3e6-4168-956e-32fa5ddb0ce1/compound/24a82a76-a9e0-4c90-b6f2-d51b4e457e00), C6H11O8P, charge -2, SMILES O=P([O-])([O-])OC[C@H]1OC[C@H](O)[C@@H](O)[C@@H]1O
- H(+) (MNXM1; mnx:PROTON), H, charge 1, SMILES [H+]
- ADP (MNXM40333; chebi:456216), C10H12N5O10P2, charge -3, SMILES NC1=NC=NC2=C1N=CN2[C@@H]1O[C@H](COP(=O)([O-])OP(=O)([O-])[O-])[C@@H](O)[C@H]1O
- 1,5-anhydro-D-glucitol (MNXM3776; chebi:16070), C6H12O5, charge 0, SMILES OC[C@H]1OC[C@H](O)[C@@H](O)[C@@H]1O
- ATP (MNXM3; chebi:30616), C10H12N5O13P3, charge -4, SMILES NC1=NC=NC2=C1N=CN2[C@@H]1O[C@H](COP(=O)([O-])OP(=O)([O-])OP(=O)([O-])[O-])[C@@H](O)[C@H]1O

The same reaction in each source database:
- SABIO-RK: ATP + 1,5-Anhydro-D-glucitol = ADP + 1,5-Anhydro-D-glucitol 6-phosphate

Names: hexokinase; N-acylmannosamine kinase
EC numbers: 2.7.1.1 (hexokinase); 2.7.1.60 (N-acylmannosamine kinase)
Source identifiers: SABIO-RK 9555
MetaNetX MNXR133795
